Recent Advances in Multiple Strategies for the Biosynthesis of Sesquiterpenols
Recent Advances in Multiple Strategies for the Biosynthesis of Sesquiterpenols. Mengyuan Li, et al. Biomolecules. 2025 May;15(5). PMC12108891, F5

The regulation of the synthesis pathway, subcellular compartmentalization, and toxicity tolerance engineering: (a) engineering the MVA pathway; (b) enhancing the central carbon flux; (c) subcellular compartmentalization; (d) strategies of improving cell toxicity tolerance in terpenoid production: secretion; adaptive laboratory evolution (ALE); bio-derivatization

Automatic matches of the figure's words to Homo sapiens gene names (unchecked): APP, AAAS, AAA1, MSX2, FBP1, FOLR1, FOLR2, FUBP1, RAB14, ACLY, FDFT1, PLA2G15, ACSS2, ACCS, AVP, ADH1A, ADH1B, ADH1C, ADH4, ADH5, ADH6, ADH7, ADHFE1, TMED7, LINC01194
